Organism: Shewanella loihica (strain ATCC BAA-1088 / PV-4)

Sub-pathway: isopentenyl diphosphate from 1-deoxy-D-xylulose 5-phosphate
Step 1 of 6: 1-deoxy-D-xylulose 5-phosphate reductoisomerase, gene dxr (Shew_2629), UniProt A3QG97, EC 1.1.1.267
  1-deoxy-D-xylulose 5-phosphate + NADPH + H(+) => 2-C-methyl-D-erythritol 4-phosphate + NADP(+) [RHEA:13717]
  Cofactors: Mg(2+), Mn(2+)
  Function: Catalyzes the NADPH-dependent rearrangement and reduction of 1-deoxy-D-xylulose-5-phosphate (DXP) to 2-C-methyl-D-erythritol 4-phosphate (MEP).
  Evidence for the pathway: by sequence model
Step 2 of 6: 2-C-methyl-D-erythritol 4-phosphate cytidylyltransferase, gene ispD (Shew_1207), UniProt A3QC79, EC 2.7.7.60
  2-C-methyl-D-erythritol 4-phosphate + CTP + H(+) = 4-CDP-2-C-methyl-D-erythritol + diphosphate [RHEA:13429]
  Function: Catalyzes the formation of 4-diphosphocytidyl-2-C-methyl-D-erythritol from CTP and 2-C-methyl-D-erythritol 4-phosphate (MEP).
  Evidence for the pathway: by sequence model
Step 3 of 6: 4-diphosphocytidyl-2-C-methyl-D-erythritol kinase, gene ispE (Shew_2915), UniProt A3QH33, EC 2.7.1.148
  4-CDP-2-C-methyl-D-erythritol + ATP = 4-CDP-2-C-methyl-D-erythritol 2-phosphate + ADP + H(+) [RHEA:18437]
  Evidence for the pathway: by sequence model
Step 4 of 6: 2-C-methyl-D-erythritol 2,4-cyclodiphosphate synthase, gene ispF (Shew_1208), UniProt A3QC80, EC 4.6.1.12
  4-CDP-2-C-methyl-D-erythritol 2-phosphate = 2-C-methyl-D-erythritol 2,4-cyclic diphosphate + CMP [RHEA:23864]
  Cofactors: a divalent metal cation
  Function: Involved in the biosynthesis of isopentenyl diphosphate (IPP) and dimethylallyl diphosphate (DMAPP), two major building blocks of isoprenoid compounds. Catalyzes the conversion of 4-diphosphocytidyl-2-C-methyl-D-erythritol 2-phosphate (CDP-ME2P) to 2-C-methyl-D-erythritol 2,4-cyclodiphosphate (ME-CPP) with a corresponding release of cytidine 5-monophosphate (CMP).
  Evidence for the pathway: by sequence model
Step 5 of 6: 4-hydroxy-3-methylbut-2-en-1-yl diphosphate synthase (flavodoxin), gene ispG (Shew_1290), UniProt A3QCG2, EC 1.17.7.3
  (2E)-4-hydroxy-3-methylbut-2-enyl diphosphate + oxidized [flavodoxin] + H2O + 2 H(+) = 2-C-methyl-D-erythritol 2,4-cyclic diphosphate + reduced [flavodoxin] [RHEA:43604]
  Cofactors: [4Fe-4S] cluster
  Function: Converts 2C-methyl-D-erythritol 2,4-cyclodiphosphate (ME-2,4cPP) into 1-hydroxy-2-methyl-2-(E)-butenyl 4-diphosphate.
  Evidence for the pathway: by sequence model

Pathway: isopentenyl diphosphate biosynthesis via DXP pathway (isoprenoid biosynthesis) in Shewanella loihica (strain ATCC BAA-1088 / PV-4).
